IGKC: pathway-derived functional interactions
Reactome functional interaction network. Organism: Homo sapiens.

IGKC acts on [catalysis, same complex, shared input] VAV2, VAV3.
IGKC acts on [catalysis] C2, C4A, C4B, GAB2, GRAP2, ITK, LAT, LAT2, LCP2, PRKCQ, RAC1, SHC1, TEC.
IGKC acts on and is acted on by [activation, catalysis, same complex, shared input] C1QA, C1QB, C1QC.
IGKC acts on and is acted on by [catalysis, same complex, shared input] BLNK, BTK, CD247, CD3G, CD79A, CD79B, FCGR1A, FCGR2A, FCGR3A, GRB2, IGHD, IGHG1, IGHG2, IGHG3, IGHG4, IGHM, IGHV, IGHV1-2, IGHV1-46, IGHV1-69, IGHV2-5, IGHV2-70, IGHV3-11, IGHV3-13, IGHV3-23, IGHV3-30, IGHV3-33, IGHV3-48, IGHV3-53, IGHV3-7, IGHV3-9, IGHV4-34, IGHV4-39, IGHV4-59, IGHV7-81, IGKV1-12, IGKV1-16, IGKV1-17, IGKV1-33, IGKV1-39, IGKV1-5, IGKV1D-12, IGKV1D-16, IGKV2-29, IGKV2-30, IGKV2D-28, IGKV2D-30, IGKV2D-40, IGKV3-11, IGKV3-15, IGKV3-20, IGKV3D-20, IGKV4-1, IGKV5-2, IGLV, NCK1, PLCG1, PLCG2, SH3KBP1, SOS1, VAV1.
IGKC acts on and is acted on by [catalysis, shared input] IGLC1, IGLC2, IGLC3, IGLC6, IGLC7, IGLV1-40, IGLV1-44, IGLV1-47, IGLV1-51, IGLV2-11, IGLV2-14, IGLV2-23, IGLV2-8, IGLV3-1, IGLV3-19, IGLV3-21, IGLV3-25, IGLV3-27, IGLV6-57, IGLV7-43, V1-11, V1-13, V1-16, V1-20, V1-3, V1-5, V1-7, V1-9, V2-11, V2-15, V2-17, V2-19, V2-8, V3-2, V3-3, V3-4, V4-1, V4-2, V4-6, V5-1, V5-4, V5-6.
IGKC inhibits (-) and is acted on by [catalysis, inhibition, same complex] LYN.
IGKC inhibits (-) and is acted on by [catalysis, inhibition] BLK, FYN.
IGKC is acted on by [activation] CRP.
IGKC is acted on by [catalysis, inhibition, same complex, shared input] SYK.
IGKC is acted on by [catalysis] FGR, HCK, SRC, YES1.
IGKC is functionally linked, without direction, to [same complex, same reaction, shared input] CD22, PTPN6.
IGKC is functionally linked, without direction, to [same complex, shared input] CRK, DOCK1, ELMO1, ELMO2, FCAMR, FCER1A, FCER1G, FCGR2B, MS4A2, PIK3CA, PIK3CB, PIK3R1, PIK3R2, SERPING1.
IGKC is functionally linked, without direction, to [same complex] AMBP, C1R, C1S, IGHA1, IGHA2, IGHE, JCHAIN.
IGKC is functionally linked, without direction, to [shared input] ACTR2, ACTR3, ARPC1A, ARPC1B, ARPC2, ARPC3, ARPC4, ARPC5, MYH2, MYO1C.